Relations of Homo sapiens CYP4F2 in Comparative Toxicogenomics Database, through Pathway Commons
Gene-to-gene relations here were derived automatically, often by joining two papers through a shared chemical. They need not mean that one gene acts on the other.

CYP4F2 catalyses a step that follows the step catalysed by APOE [PMID 16847429, 19741565].
CYP4F2 catalyses a step that precedes the step catalysed by CYP4A11 [PMID 2549038, 2836406, 9539102, 9799565, 23747687, 30259074].
CYP4F2 changes the state of BID [PMID 20301194, 25747538]; CASP3 [PMID 20301194, 25747538]; CASP8 [PMID 20301194, 25747538].
CYP4F2 controls consumption of arachidonic acid [PMID 30259074]; phylloquinone [PMID 19297519, 22417713]; vitamin K [PMID 19741565].
CYP4F2 controls production of 19-hydroxy-5,8,11,14-eicosatetraenoic acid [PMID 30259074]; 20-HETE [PMID 9618440, 12432928, 14660610, 15258110, 15611369, 30259074]; menaquinone-4 [PMID 25747538]; phylloquinone [PMID 25747538].
CYP4F2 has its expression controlled by PPARA [PMID 19710929]; PRKAA1 [PMID 21205922]; PRKAA2 [PMID 21205922].
CYP4F2 is affected by (-)-demecolcine [PMID 23649840]; (R,R,R)-alpha-tocopherol [PMID 28062356]; 17beta-estradiol [PMID 20106945]; 2,3,7,8-tetrachlorodibenzodioxine [PMID 21998131]; 4,4'-sulfonyldiphenol [PMID 30616060]; AICA ribonucleotide [PMID 21205922]; GW 9662 [PMID 28062356]; Lactic Acid [PMID 30851411]; N(alpha)-methyl-L-tryptophan [PMID 31054353]; N,N-diethyl-m-toluamide [PMID 27091632]; N-Nitrosopyrrolidine [PMID 32234424]; O-methyleugenol [PMID 32234424]; Resveratrol [PMID 21205922]; Rosiglitazone [PMID 25572481]; Vincristine [PMID 23649840]; aflatoxin B1 [PMID 20106945, 21641981, 27153756]; all-trans-retinoic acid [PMID 33167477]; benzo[a]pyrene [PMID 20106945, 32234424]; cadmium atom [PMID 35301059]; cisplatin [PMID 27392435]; cyclosporin A [PMID 20106945, 25562108, 27989131]; diazinon [PMID 22964155]; dorsomorphin [PMID 21205922]; ethanol [PMID 28062356]; ethyl methanesulfonate [PMID 23649840].
CYP4F2 is affected by fipronil [PMID 27091632]; formaldehyde [PMID 23649840]; genistein [PMID 21205922]; isotretinoin [PMID 20436886]; ketoconazole [PMID 14709627]; methyl methanesulfonate [PMID 23649840]; paracetamol [PMID 26690555]; pentanal [PMID 26079696]; perfluorononanoic acid [PMID 32588087]; perfluorooctane-1-sulfonic acid [PMID 36864359]; pirinixic acid [PMID 19710929]; propanal [PMID 26079696]; rubiarbonone C [PMID 30259074]; silicon dioxide [PMID 25895662]; sodium arsenite [PMID 29301061]; splitomicin [PMID 21205922]; sulforaphane [PMID 26833863]; troglitazone [PMID 25572481]; urethane [PMID 28818685].